Text mining of the figure suggests these Homo sapiens genes: PPA1, NPY4R, NPY4R2, APRT, MFAP1, ATP8A2

Caption: The process of protein ubiquitination and biological events mediated by some ubiquitination types. In the case of ATP supplying energy, E1 ubiquitin-activating enzyme activates ubiquitin molecules. E1 ubiquitin-activating enzyme transfers the activated ubiquitin molecules to E2 ubiquitin-conjugating enzyme, and the cysteine active site of E2 ubiquitin-conjugating enzyme forms thioester bonds with ubiquitin transferred by E1 ubiquitin-activating enzyme. E3 ubiquitin ligase participates in the ubiquitination of substrate by forming an isopeptide bond between the carboxyl group of Gly76 of ubiquitin and the ε-amine of Lys in the substrate. Typical types of polyubiquitination are K48 (ubiquitin is linked to ubiquitin at lysine 48 residue to form the isopeptide-linked polyubiquitin chain) and K63 (lysine 63 residue). The former mainly performs the degradation of proteins in cells, while the latter has achievements in DNA damage repair, kinase activation, signal transduction, and so on. Atypical ubiquitin chains are K11 (lysine 11 residue) and linear ubiquitin chain (the N-terminus of the ubiquitin molecule is directly connected to the C-terminus of another ubiquitin molecule to form a peptide bond). OTUB2 can also cleave the K11 polyubiquitin chain, which may have a role in the regulation of cell division. In addition, the linear ubiquitin chain often plays an activating role in cellular pathways that regulate inflammatory responses and can be specifically cleaved by OTULIN. Note: Different colors of ubiquitin molecules in the figure represent different types of ubiquitination.
Paper: The Emerging Role of OTUB2 in Diseases: From Cell Signaling Pathway to Physiological Function. Jun Li, et al. Front Cell Dev Biol. 2022;10:820781. PMC8926145, F1
Pathway figure: Emerging Role of OTUB2 in Diseases: From Cell Signaling Pathway to Physiological Function
